Causal activity model. Organism: Saccharomyces cerevisiae S288C.

1. activity of GPG1 [GO_REF:0000015]
   occurs in: cellular_component [GO_REF:0000015]
   part of: invasive growth in response to glucose limitation [PMID 12150916]

2. activity of GPG1 [PMID 19129493]
   is causally upstream of or within negative regulation of amyloid fibril formation [PMID 19129493]

Gene products: GPG1

Model: enabled by GPG1 Scer